Pathway figure: Design of conventional (A) and alternative (B) oxidative pentose phosphate pathway (OPPP) according to []
Paper: Nitrogen Assimilation, Abiotic Stress and Glucose 6-Phosphate Dehydrogenase: The Full Circle of Reductants. Sergio Esposito. Plants (Basel). 2016 Jun;5(2):24. PMC4931404, Figure 1
Text mining of the figure suggests these Homo sapiens genes: PGLS

Caption: Design of conventional (A) and alternative (B) oxidative pentose phosphate pathway (OPPP) according to []. Intermediates peculiar of the OPPP are highlighted in orange; intermediates common to glycolysis are highlighted in light blue; intermediates common to Calvin–Benson cycle are highlighted in light green. Enzymes are highlighted in yellow. CO2 evolved is highlighted in red and NADPH reduced in blue. To avoid confusion, the inter-conversion of glyceraldehyde-3P and di-hydroxy-acetone-P by triose phosphate isomerase (TPI; EC 5.3.1.1) is omitted. List of enzymes abbreviations: G6PDH, Glucose-6-phosphate 1-dehydrogenase (EC 1.1.1.49); 6PGL, 6-Phosphogluconolactonase (EC 3.1.1.31); 6PGDH, 6-Phosphogluconate dehydrogenase (decarboxylating) (EC 1.1.1.44); R5P-ISO, Ribose-5-phosphate isomerase (EC 5.3.1.6); R5P-EPI, Ribulose-5-phosphate 3-epimerase (EC 5.1.3.1); TA, Transaldolase (EC 2.2.1.2); TK, Transketolase (EC 2.2.1.1); HPI, Hexose-6-phosphate isomerase (EC 5.3.1.9). Modified from [].
